Alternative pathway solid-phase C5 convertase complex C3bBbC3b
Organism: Mus musculus
Complex Portal accession: CPX-5895
Assembly: Heteropentamer

A serine-type endopeptidase complex of the alternative pathway of complement activation of the innate immune system. Cleaves Complement C5 precurser (P06684) into anaphylatoxin C5a (P06684-PRO_0000005994) and Complement C5b (P06684-PRO_0000005991, P06684-PRO_0000005995). Binds host and pathogen cells via its reactive thioester moiety. C3bBbC3b convertase is more stable than C3bBb convertase (CPX-5894). When bound to the host cell it is readily inactivated by Factor H (P06909) thus preventing autoimmune activation. Combines with C5b, C6 (E9Q6D8), C7 (D3YXF5), C8A (Q8K182), C8B (Q8BH35) & C8G (Q8VCG4) and C9 (P06683) to form the Membrane Attack Complex (CPX-6159).

Properties: The alternative pathway is continuously activated at a low level. C3 precursor is first processed by the removal of 4 Arg residues and spontaneous hydrolysis due to the breakdown of the internal thioester bond forms C3(H2O) (disulfide bonded P01027-PRO_0000005919 & P01027-PRO_0000005918). C3(H2O) subsequently binds factor B that is cleaved by Factor D (P03953) into 2 fragments: CFBa and CFBb. CFBb, a serine protease, then combines with complement factor C3(H2O) or C3b to generate the C3 or C5 convertases. Proteolytic cleavage of C3 to C3b is accompanied by large conformational changes that result in the exposure of cryptic binding sites required for convertase assembly and regulation. This includes a significant movement of the thioester-bond-containing domain through which C3b attaches to target surfaces.

Gene Ontology: extrinsic component of plasma membrane (GO:0019897); positive regulation of opsonization (GO:1903028); complement activation (GO:0006956); positive regulation of immune response (GO:0050778); serine-type endopeptidase activity (GO:0004252)

Components:
1. the complex Alternative pathway C3 convertase complex C3bBb (CPX-5894), 1 copy
2. the complex Complement C3b complex (CPX-988), 1 copy

All protein subunits: C3, Cfb
EC: 3.4.21.47
Evidence: biological system reconstruction evidence based on inference from background scientific knowledge used in manual assertion (ECO:0005547)
References: PMID 26489954, PMID 27782331, PMID 27031863